Ankrah2021 - Genome scale metabolic model of Drosophila gut microbe Acetobacter pomorum (BioModels MODEL2002040003): genome-scale metabolic model of Acetobacter pomorum
An important goal for many nutrition-based microbiome studies is to identify the metabolic function of microbes in complex microbial communities and its impact on host physiology. This research can be confounded by poorly-understood effects of community composition and host diet on the metabolic traits of individual taxa. Here, we investigated these multi-way interactions by constructing and analyzing metabolic models comprising every combination of five bacterial members of the Drosophila gut microbiome (from single taxa to the five-member community of Acetobacter and Lactobacillus species) under three nutrient regimes. We show that the metabolic function of Drosophila gut bacteria is dynamic, influenced by community composition and responsive to dietary modulation. Furthermore, we show that ecological interactions such as competition and mutualism identified from the growth patterns of gut bacteria are underlain by a diversity of metabolic interactions, and show that the bacteria tend to compete for amino acids and B vitamins more frequently than for carbon sources. Our results reveal that in addition to fermentation products such as acetate, intermediates of the tricarboxylic acid (TCA) cycle including 2-oxoglutarate and succinate are produced at high flux and cross-fed between bacterial taxa suggesting important roles for TCA cycle intermediates in modulating Drosophila gut microbe interactions and the potential to influence host traits. These metabolic models provide spe

The model has 1102 reactions, 1001 metabolites and 751 genes. Metabolites by compartment: cytoplasm 827, extracellular 126, periplasm 48.

Subsystems (reactions, genes):
- Transport: 153, 78
- Exchange: 126, 0
- Fatty Acid Elongation-Saturated: 39, 7
- Vitamin B12 (cobalamin) biosynthesis: 33, 22
- Glycerophospholipid metabolism: 32, 9
- Cardiolipin Biosynthesis: 28, 4
- Purine metabolism: 21, 20
- Fatty Acid Elongation-Unsaturated: 21, 7
- Oxidative Phosphorylation: 18, 51
- Vitamin B9 (folate) biosynthesis: 16, 14
- Pyruvate metabolism: 16, 19
- tRNA Charging: 16, 17
- Arginine biosynthesis: 15, 30
- Vitamin B7 (biotin) biosynthesis: 15, 11
- Cofactor and Prosthetic Group Biosynthesis: 14, 14
- CDP-Diacylglycerol Biosynthesis: 14, 3
- CDP-diacylglycerol biosynthesis: 14, 4
- Phosphatidylethanolamine Biosynthesis: 14, 2
- Unassigned: 13, 21
- Glycolysis/gluconeogenesis: 13, 15
- Pentose phosphate pathway: 13, 14
- Lipopolysaccharide biosynthesis: 13, 14
- Vitamin B3 (niacin) biosynthesis: 12, 10
- Terpenoid backbone biosynthesis: 11, 9
- Citric acid cycle: 11, 14
- Fatty acid biosynthesis: 11, 1
- Ubiquinol-8 biosynthesis: 10, 11
- Pyrimidine metabolism: 10, 13
- Peptidoglycan Biosynthesis: 10, 8
- Peptidoglycan Maturation: 10, 8
- Histidine biosynthesis: 9, 11
- Lysine biosynthesis: 9, 10
- Sulfur metabolism: 9, 4
- Porphyrin and chlorophyll metabolism: 9, 9
- Tryptophan biosynthesis: 8, 8
- Cysteine and methionine metabolism: 8, 7
- Vitamin B2 (riboflaavin) biosynthesis: 8, 7
- Glyoxylate and dicarboxylate metabolism: 8, 8
- Methionine biosynthesis: 7, 6
- Chorismate biosynthesis: 7, 6
- Vitamin B1 (thiamine) biosynthesis: 7, 11
- Vitamin B6 (pyridoxine) biosynthesis: 7, 6
- One carbon pool by folate: 7, 7
- Purine metabolism (Guanosine nucleotide biosynthesis): 7, 6
- Lipopolysaccharide Biosynthesis / Recycling: 7, 2
- Leucine biosynthesis: 6, 5
- Arginine metabolism: 6, 5
- Fructose and mannose metabolism: 6, 6
- Pyrimidine metabolism (UMP biosynthesis): 6, 7
- Pyrimidine metabolism (deoxyribonucleotide de novo biosynthesis): 6, 6
- Purine metabolism (5-Aminoimidazole Ribonucleotide biosynthesis): 6, 5
- Purine metabolism (IMP biosynthesis): 6, 5
- Isoleucine biosynthesis: 5, 6
- Serine biosynthesis: 5, 6
- Vitamin B5 (pantothenate) biosynthesis: 5, 5
- Starch and sucrose metabolism: 5, 3
- Nucleotide Salvage Pathway: 5, 1
- Threonine biosynthesis: 4, 3
- Valine biosynthesis: 4, 6
- Proline metabolism: 4, 3
- Nitrogen metabolism: 4, 1
- Coenzyme A biosynthesis: 4, 3
- Heme Biosynthesis: 4, 4
- Glycolysis/Gluconeogenesis: 4, 10
- Pentose and glucuronate interconversions: 4, 4
- Galactose metabolism: 4, 4
- Propanoate metabolism: 4, 4
- Alternate Carbon Metabolism: 4, 4
- Dioxin degradation: 4, 1
- Pyrimidine metabolism (UTP and CTP de novo biosynthesis): 4, 6
- Purine metabolism (Adenosine ribonucleotide biosynthesis): 4, 3
- UDP-N-Acetyl-D-Glucosamine Biosynthesis I: 4, 3
- Aminosugar and nucleotide sugar metabolism: 4, 4
- Fatty Acid Biosynthesis Initiation: 4, 9
- Fatty acid metabolism: 4, 1
- Phenylalanine biosynthesis: 3, 3
- Proline biosynthesis: 3, 4
- Tyrosine biosynthesis: 3, 1
- Alanine metabolism: 3, 4
- Glutamate metabolism: 3, 6
- Methionine metabolism: 3, 4
- Vitamin B2 (riboflaavin) metabolism: 3, 3
- Siroheme biosynthesis: 3, 1
- Glutathione metabolism: 3, 7
- Methylglyoxal Metabolism: 3, 4
- Butanoate metabolism: 3, 1
- Purine metabolism (Adenosine deoxyribonucleotides de novo biosynthesis): 3, 4
- Inositol phosphate metabolism: 3, 2
- Murein Recycling: 3, 2
- Exchange/demand reaction: 3, 102
- Sink reaction: 3, 0
- Aspartate biosynthesis: 2, 6
- Sulfate assimilation: 2, 2
- Cysteine biosynthesis: 2, 3
- beta-Alanine metabolism: 2, 5
- Glycine, serine and threonine metabolis: 2, 5
- Valine metabolism: 2, 1
- Vitamin B7 (biotin) metabolism: 2, 3
- Carotenoid biosynthesis: 2, 2
- Glutathione biosynthesis: 2, 2
- GDP-Mannose Biosynthesis: 2, 1
- Pyruvate Metabolism: 2, 3
- ROS detoxification: 2, 1
- Lipoate metabolism: 2, 2
- Pyrimidine metabolism (deoxyribonucleotide phosphorylation): 2, 3
- Pyrimidine metabolism (CMP phosphorylation): 2, 2
- Polyisoprenoid Biosynthesis: 2, 2
- Demand reaction: 2, 0
- Asparagine biosynthesis: 1, 1
- Glutamate biosynthesis: 1, 2
- Glutamine biosynthesis: 1, 1
- Glycine biosynthesis: 1, 1
- Glycine, serine and threonine metabolism: 1, 1
- Histidine metabolism: 1, 3
- Lysine degradation: 1, 1
- Threonine metabolism: 1, 1
- Tyrosine metabolism: 1, 4
- Retinol metabolism: 1, 4
- Pantothenate and CoA biosynthesis: 1, 1
- Ubiquinone and other terpenoid-quinone biosynthesis: 1, 2
- Methane metabolism: 1, 2
- Purine metabolsm: 1, 1
- Amino sugar and nucleotide sugar metabolism: 1, 1
- Cell Envelope Biosynthesis: 1, 1
- Membrane Lipid Metabolism: 1, 1
- Fatty acid synthesis: 1, 3
- Cell wall biosynthesis: 1, 1
- Transport, Inner Membrane: 1, 1
- Inorganic Ion  Metabolism: 1, 2
- Biomass: 1, 0

Biomass reaction AP_biomass: 0.000223 10-Formyltetrahydrofolate [cytoplasm] + 2.6e-05 [2Fe-2S] iron-sulfur cluster [cytoplasm] + 0.000223 2-Octaprenyl-6-hydroxyphenol [cytoplasm] + 0.00026 [4Fe-4S] iron-sulfur cluster [cytoplasm] + 0.513689 L-Alanine [cytoplasm] + 0.000223 S-Adenosyl-L-methionine [cytoplasm] + 0.295792 L-Arginine [cytoplasm] + 0.241055 L-Asparagine [cytoplasm] + 0.241055 L-Aspartate [cytoplasm] + 75.5522 ATP [cytoplasm] + 2e-06 Biotin [cytoplasm] + 0.005205 Calcium [cytoplasm] + 0.005205 Chloride [cytoplasm] + 0.000576 Coenzyme A [cytoplasm] + 2.5e-05 Co2+ [cytoplasm] + 0.133508 CTP [cytoplasm] + 0.000709 Cu2+ [cytoplasm] + 0.09158 L-Cysteine [cytoplasm] + 0.026166 dATP [cytoplasm] + 0.027017 dCTP [cytoplasm] + 0.027017 dGTP [cytoplasm] + 0.026166 dTTP [cytoplasm] + 0.000223 Flavin adenine dinucleotide oxidized [cytoplasm] + 0.006715 Fe2+ [cytoplasm] + 0.007808 Fe3+ [cytoplasm] + 0.26316 L-Glutamine [cytoplasm] + 0.26316 L-Glutamate [cytoplasm] + 0.612638 Glycine [cytoplasm] + 0.215096 GTP [cytoplasm] + 70.0288 H2O [cytoplasm] + 0.094738 L-Histidine [cytoplasm] + 0.290529 L-Isoleucine [cytoplasm] + 0.195193 potassium [cytoplasm] + 0.019456 KDO(2)-lipid IV(A) [cytoplasm] + 0.450531 L-Leucine [cytoplasm] + 0.343161 L-Lysine [cytoplasm] + 0.153686 L-Methionine [cytoplasm] + 0.008675 magnesium [cytoplasm] + 0.000223 5,10-Methylenetetrahydrofolate [cytoplasm] + 0.000691 Mn2+ [cytoplasm] + 7e-06 Molybdate [cytoplasm] + 0.013894 two disacharide linked murein units, pentapeptide crosslinked tetrapeptide (A2pm->D-ala) (middle of chain) [periplasm] + 0.001831 Nicotinamide adenine dinucleotide [cytoplasm] + 0.000447 Nicotinamide adenine dinucleotide phosphate [cytoplasm] + 0.013013 Ammonium [cytoplasm] + 0.000323 nickel [cytoplasm] + 0.045946 phosphatidylethanolamine (dihexadecanoyl, n-C16:0) [cytoplasm] + 0.02106 phosphatidylethanolamine (dihexadec-9enoyl, n-C16:1) [cytoplasm] + 0.185265 L-Phenylalanine [cytoplasm] + 0.000223 Protoheme [cytoplasm] + 0.221055 L-Proline [cytoplasm] + 0.000223 Pyridoxal 5-phosphate [cytoplasm] + 0.000223 Riboflavin [cytoplasm] + 0.215792 L-Serine [cytoplasm] + 0.000223 Siroheme [cytoplasm] + 0.004338 Sulfate [cytoplasm] + 9.8e-05 Succinyl-CoA [cytoplasm] + 0.000223 5,6,7,8-Tetrahydrofolate [cytoplasm] + 0.000223 Thiamine diphosphate [cytoplasm] + 0.253687 L-Threonine [cytoplasm] + 0.056843 L-Tryptophan [cytoplasm] + 0.137896 L-Tyrosine [cytoplasm] + 5.5e-05 Undecaprenyl diphosphate [cytoplasm] + 0.144104 UTP [cytoplasm] + 0.423162 L-Valine [cytoplasm] + 0.000341 Zinc [cytoplasm] => 75.3772 ADP [cytoplasm] + 75.3772 H+ [cytoplasm] + 75.3732 Phosphate [cytoplasm] + 0.773903 Diphosphate [cytoplasm]